Effect of GP19 Peptide Hyperimmune Antiserum on Activated Macrophage during Ehrlichia canis Infection in Canine Macrophage-like Cells
Effect of GP19 Peptide Hyperimmune Antiserum on Activated Macrophage during Ehrlichia canis Infection in Canine Macrophage-like Cells. Boondarika Nambooppha, et al. Animals (Basel). 2021 Aug;11(8):2310. PMC8388390, F4

GeneMANIA Cytoscape interaction network of known physical interactions, gene co-expression, and cytokine pathway with query genes (IFNG, IL4, IL10, IL12B, IL13, and TNF) that were expressed in this study were found to be involved with the function of cytokine activity (brown nodes), inflammatory response (yellow nodes), leukocyte differentiation (blue nodes), leukocyte proliferation (lilac nodes) and lymphocyte proliferation (violet nodes). Additional genes are predicted to be involved in the network (gray nodes).

Candidate Homo sapiens genes, from OCR of the figure and alias matching: OTULIN, FLT3LG, IL11, IL22, PSMB10, IL21, CSF1, IFNA13, TNF, IFNG, A2M, IL12A, IL13, IL12B, IL24, IL10RA, IL4, IL10, IL26, IFNGR2, IL23A, IL4R, IL19, IL20
